Compound: Dihydroergotamine
KEGG compound C07798

[Properties]
* Formula: C33H37N5O5
* Exact mass: 583.2795
* Mol weight: 583.68

[Comment]
* Same as: D07837

[Cross-references]
* CAS: 511-12-6
* PubChem: 10000
* PDB-CCD: 2GM[PDBj]
* NIKKAJI: J6.263D
